MNXR163531: acetylhydrazine amidohydrolase

Reaction: H(+) + acetate + hydrazine = acetohydrazide + H2O
Mass and charge balanced.
Compounds:
- H(+) (MNXM1; mnx:PROTON), H, charge 1, SMILES [H+]
- acetate (MNXM26; chebi:30089), C2H3O2, charge -1, SMILES CC(=O)[O-]
- hydrazine (MNXM728383; chebi:15571), H4N2, charge 0, SMILES [H]N([H])N([H])[H]
- acetohydrazide (MNXM6153; chebi:2422), C2H6N2O, charge 0, SMILES CC(=O)NN
- H2O (WATER; mnx:WATER), H2O, charge 0, SMILES [H]O[H]
EC numbers: 3.5.1.-

The same reaction in each source database:
- KEGG R11903 (acetylhydrazine amidohydrolase): Acetylhydrazine + H2O <=> Hydrazine + Acetate
